Regulon: PrpR regulon
Organism: Pseudomonas entomophila L48
Source: RegPrecise 3
Regulator type: Transcription factor
Regulation mode: repressor
Size: 6 genes in 1 operons
Method: comparative genomics reconstruction; positions are relative to the first gene's start codon
Biological process: Methylcitrate utilization
Effector: 2-methylcitrate
Regulator family: GntR/Others
Regulator locus tag: PSEEN1901
Regulog: PrpR - Pseudomonadaceae

Regulated operons:
Operon prpR-prpB-prpC-acnD-prpF-prpD
  Sites: ATTGTCGACAAT at -86 (score 5.8); GGTGTCGACAAT at -13 (score 4.8)
  prpR (PSEEN1901): Propionate catabolism transcriptional regulator, GntR family
  prpB (PSEEN1902): Methylisocitrate lyase (EC 4.1.3.30)
  prpC (PSEEN1903): 2-methylcitrate synthase (EC 2.3.3.5)
  acnD (PSEEN1905): Aconitate hydratase, predicted 2-methylcitrate dehydratase FeS dependent (EC 4.2.1.79)
  prpF (PSEEN1906): Aconitase accessory protein PrpF
  prpD (PSEEN1907): 2-methylcitrate dehydratase (EC 4.2.1.79)
